A KEGG ortholog group

Reactions catalysed:
  UDP-2,3-diacetamido-2,3-dideoxy-alpha-D-glucuronate <=> UDP-2,3-diacetamido-2,3-dideoxy-alpha-D-mannuronate (R09600)

Pathways:
  O-Antigen nucleotide sugar biosynthesis (map00541)
  Metabolic pathways (map01100)
  Biosynthesis of nucleotide sugars (map01250)

Modules:
  UDP-ManNAc3NAcA biosynthesis, UDP-GlcNAc => UDP-ManNAc3NAcA (M01035)

Functional classification:
  Enzymes > 5. Isomerases > 5.1  Racemases and epimerases > 5.1.3  Acting on carbohydrates and derivatives > 5.1.3.23  UDP-2,3-diacetamido-2,3-dideoxyglucuronic acid 2-epimerase

Name of this ortholog: UDP-GlcNAc3NAcA epimerase
KEGG ortholog K13019
Symbol: wbpI, wlbD
EC: 5.1.3.23

Genes in model organisms:
  Pseudomonas aeruginosa PAO1: wbpI

Cross-references:
  COG: COG0381

References:
  Burrows LL et al. Molecular characterization of the Pseudomonas aeruginosa serotype O5 (PAO1) B-band lipopolysaccharide gene cluster. Mol Microbiol 22:481-95 (1996) PMID:8939432
  Westman EL et al. Characterization of WbpB, WbpE, and WbpD and reconstitution of a pathway for the biosynthesis of UDP-2,3-diacetamido-2,3-dideoxy-D-mannuronic acid in Pseudomonas aeruginosa. J Biol Chem 284:11854-62 (2009) doi:10.1074/jbc.M808583200
